# gerKACB

Organism: Bacillus subtilis 168
Source: DBTBS 4.1

Genes
Genes Synonyms Direction Genome position Function COG ID
gerKA
+ 420110..421744

gerKA-BAC  
gerKC
+ 421734..422957

 
gerKB
+ 422982..424103

 

Operon evidence: Genome analysis; upstream and downstream gene are on the opposite strand
Reference:

Promoters

Binding factor Regulation Location Absolute position Binding seq.(cis-element) Experimental evidence
SigG Promoter -42:+12 420047..420100 TAATGCATAATCTCAATTTTAAAAGGAAGAATATGAGAAAACGACAAGGAAAGG Igarashi T & Setlow P (2006): 5'-RACE-PCR, RT-PCR, DB OV DP
SpoVT Negative ND ND ND Igarashi T & Setlow P (2006): RT-PCR, DB

Terminator

Terminator sequence Absolute position Position from stop codon Free energy [kcal/mol] Downstream of
AAAAAAATGATAAAAAGAGCGGGGGGATGCGGCCGCCGCTCTTTTTATGTTCACTT
                >>>>>>>>        <<<<<<<<<
424110..424134
7..31
-13.7
gerKB
